WDR44: innate immunity interactions
Curated in InnateDB. Organism: Homo sapiens.

WDR44 interacts with ELAVL1 (physical association; WDR44 rna). anti bait coimmunoprecipitation, epithelial cell, cervical cancer cell line, PMID 19322201